Target family: ABCD subfamily of peroxisomal ABC transporters
Class: transporter

Members:
- ABCD1: ABCD1 (ATP binding cassette subfamily D member 1)
- ABCD2: ABCD2 (ATP binding cassette subfamily D member 2)
- ABCD3: ABCD3 (ATP binding cassette subfamily D member 3)